CBY1 (chibby homolog 1 (Drosophila))
Signalling relations curated in SPIKE. Organism: Homo sapiens.

Interacts with: AGTPBP1 (IP) [PMID 16713569]; CTNNB1 (IP) [PMID 16713569]